A KEGG ortholog group

[Pathways]
Quorum sensing (map02024)

[Functional classification]
KEGG Orthology (KO) > Brite Hierarchies > Protein families: signaling and cellular processes > Transporters
Transporters > Other transporters > Accessory factors involved in transport

This ortholog is membrane fusion protein, peptide pheromone/bacteriocin exporter.
KEGG ortholog K20345
Symbol: blpB

[Cross-references]
COG: COG0845
TC: 8.A.1 3.A.1.112

[References]
Son MR et al. Conserved mutations in the pneumococcal bacteriocin transporter gene, blpA, result in a complex population consisting of producers and cheaters. MBio 2:e00179-11 (2011) doi:10.1128/mBio.00179-11
